Data on one enzyme class from the literature (BRENDA) (part 6 of 9)
Reaction: xanthine + NAD+ + H2O = Urate + NADH + H+
Natural substrates and products in Veillonella atypica: xanthine + O2 + H2O -> urate + O2- + 2 H+ (very low activity) [Gremer 1996]; 6,8-dihydroxypurine + O2 -> ? + H2O2 [Smith 1967]; hypoxanthine + O2 -> xanthine + H2O2 [Smith 1967]; hypoxanthine + urate <=> xanthine + 6,8-dihydroxypurine (oxygen-free assay) [Smith 1967]; purine + NAD+ + H2O -> 8-hydroxypurine + NADH + H+ [Smith 1967]; xanthine + O2 -> hypoxanthine + ? (dismutation reaction) [Smith 1967]; xanthine + O2 + H2O -> urate + O2- + 2 H+ (presence of ferredoxin enhances rate of oxygen reduction) [Smith 1967]
Substrates and products in Veillonella atypica: acetaldehyde + ferricyanide + H2O -> acetic acid + ferrocyanide (5% of the activity compared to xanthine) [Gremer 1996]; adenine + ferricyanide + H2O -> urate + ferrocyanide (12% of the activity compared to xanthine) [Gremer 1996]; benzaldehyde + 2 ferricyanide + H2O -> benzoate + 2 ferrocyanide + 2 H+ (4% of the activity compared to xanthine) [Gremer 1996]; hypoxanthine + ferricyanide + H2O -> xanthine + ferrocyanide (98% of the activity compared to xanthine) [Gremer 1996]; purine + ferricyanide + H2O -> urate + ferrocyanide (108% of the activity compared to xanthine) [Gremer 1996]; salicylaldehyde + ferricyanide + H2O -> salicylate + ferrocyanide (2% of the activity compared to xanthine) [Gremer 1996]; xanthine + 2,6-dichlorophenolindophenol + H2O -> urate + ? (13% of the activity compared to methylene blue as electron acceptor) [Gremer 1996]; xanthine + benzyl viologen + H2O -> urate + reduced benzyl viologen (18% of the activity compared to methylene blue as electron acceptor) [Gremer 1996]; xanthine + cytochrome c + H2O -> urate + reduced cytochrome c (low activity) [Gremer 1996]; xanthine + FAD + H2O -> urate + FADH2 (35% of the activity compared to methylene blue as electron acceptor) [Gremer 1996]; xanthine + ferricyanide + H2O -> urate + ferrocyanide [Gremer 1996, Smith 1967]; xanthine + FMN + H2O -> urate + FMNH2 (44% of the activity compared to methylene blue as electron acceptor) [Gremer 1996]; xanthine + iodonitrotetrazolium + H2O -> urate + reduced iodonitrotetrazolium [Gremer 1996]; xanthine + methyl viologen + H2O -> urate + reduced methyl viologen (low activity) [Gremer 1996]; xanthine + methylene blue + H2O -> urate + reduced methylene blue [Gremer 1996, Smith 1967]; xanthine + nitroblue tetrazolium + H2O -> urate + ? [Gremer 1996, Smith 1967]; xanthine + phenazine methosulfate + H2O -> urate + ? [Gremer 1996, Smith 1967]; xanthine + riboflavin + H2O -> urate + reduced riboflavin (41% of the activity compared to methylene blue as electron acceptor) [Gremer 1996]; 2,6-dichloroindophenol + NADH + H+ <=> reduced 2,6-dichlorophenolindophenol + NAD+ [Smith 1967]; 6,8-dihydroxypurine + O2 + H2O -> ? + H2O2 [Smith 1967]; 9-methylhypoxanthine + O2 -> 9-methylxanthine + H2O2 [Smith 1967]; benzaldehyde + O2 -> benzoate + H2O2 [Smith 1967]; salicylaldehyde + O2 <=> salicylate + H2O2 [Smith 1967]; xanthine + cytochrome c + H2O -> urate + reduced cytochrome c (presence of ferredoxin enhances cytochrom c reduction) [Smith 1967]
Substrates and products in Veillonella atypica: xanthine + ferredoxin + H2O -> urate + reduced ferredoxin [Smith 1967]; xanthine + myoglobin + H2O -> urate + reduced myoglobin [Smith 1967]
Cofactors in Veillonella atypica: FAD [Gremer 1996, Smith 1967]; molybdoironflavoprotein: molar ratio of molybdenum to iron to acid-labile-sulfur to FAD is 1 : 2 : 1.9 : 0.8 [Gremer 1996]; molybdoironflavoprotein: 8 : 8 : 2 : 1.5 ratio of iron to sulfide to flavin to molybdenum [Smith 1967]
Metals and ions in Veillonella atypica: Iron-sulfur-center (1 Fe2-S2-cluster) [Gremer 1996]; molybdenum-center (molybdopterin cytosine dinucleotide cofactor) [Gremer 1996]; Zn (1.54 mol Zn per mol enzyme) [Gremer 1996]; Fe [Smith 1967]; Mo [Smith 1967]
Activators (+) in Veillonella atypica: Ferredoxin (26fold increase of cytochrome c reduction, 2fold increase of oxygen reduction) [Smith 1967]
Inhibitors (-) in Veillonella atypica: 8-Azaxanthine (50% inhibition of ferricyanide reduction in xanthine oxidation assay at 5 mM) [Smith 1967]; KCN (10-50% inhibition of xanthine oxidation only in the presence of Tris or phosphate buffers from 0.01 to 0.1 M inhibitor concentration) [Smith 1967]; methanol (develops inhibition during course of catalysis, enhanced inhibition in the presence of ferricyanide in the oxygen-dependent oxidation of xanthine) [Smith 1967]; Urate (50% inhibition of xanthine oxidation at 0.5 mM) [Smith 1967]
KM in Veillonella atypica: 0.017 mM for xanthine (electron acceptor: ferricyanide) [Gremer 1996]
kcat in Veillonella atypica: 0.1 s-1 for Salicylaldehyde (electron acceptor: oxygen) [Smith 1967]; 0.7 s-1 for purine (electron acceptor: oxygen) [Smith 1967]; 0.717 s-1 for cytochrome c (cosubstrate xanthine) [Smith 1967]; 0.75 s-1 for hypoxanthine (electron acceptor: oxygen) [Smith 1967]; 0.8 s-1 for oxygen (cosubstrate xanthine) [Smith 1967]; 2.5 s-1 for xanthine (electron acceptor: oxygen) [Smith 1967]; 5.67 s-1 for 2,6-dichlorophenolindophenol (cosubstrate xanthine) [Smith 1967]; 9.55 s-1 for Nitro blue tetrazolium (cosubstrate xanthine) [Smith 1967]; 18.2 s-1 for ferricyanide (cosubstrate xanthine) [Smith 1967]; 20.2 s-1 for Ferredoxin (cosubstrate xanthine) [Smith 1967]
Specific activity in Veillonella atypica: 72.56 µmol/min/mg (xanthine-ferricyanide assay) [Gremer 1996]; 0.08 µmol/min/mg [Smith 1967]
Source tissue in Veillonella atypica: cell culture (inducible by xanthine) [Gremer 1996]; cell culture [Smith 1967]
Subunits in Veillonella atypica: trimer (1 * 82400 + 1 * 28500 + 1 * 18400, SDS-PAGE) [Gremer 1996]
Molecular weight in Veillonella atypica: 18400 Da (1 * 82400 + 1 * 28500 + 1 * 18400, SDS-PAGE) [Gremer 1996]; 28500 Da (1 * 82400 + 1 * 28500 + 1 * 18400, SDS-PAGE) [Gremer 1996]; 82400 Da (1 * 82400 + 1 * 28500 + 1 * 18400, SDS-PAGE) [Gremer 1996]; 129000 Da (native PAGE) [Gremer 1996]; 250000 Da (sucrose density gradient centrifugation) [Smith 1967]
pH optimum in Veillonella atypica: 6.5 (xanthine oxidation, presence of oxygen, two pH-optima) [Smith 1967]; 9.5 (xanthine oxidation, presence of oxygen, two pH-optima) [Smith 1967]
pH stability in Veillonella atypica: 7 (unstable below, stabilized and activated at higher pH values) [Smith 1967]
Purification in Veillonella atypica: to homogeneity, chromatography techniques [Gremer 1996]; to homogeneity, precipitation and chromatography techniques [Smith 1967]
Natural substrates and products in Delftia acidovorans: hypoxanthine + NAD+ + H2O -> xanthine + NADH + H+ [Sin 1975]; purine + NAD+ + H2O -> ? + NADH (poor substrate) [Sin 1975]; xanthine + NAD+ + H2O -> urate + NADH [Sin 1975, Xiang 1996]; xanthine + NADP+ + H2O -> urate + NADPH (11% of the activity compared to NAD+) [Sin 1975]; xanthine + O2 + H2O -> urate + O2- + 2 H+ (low activity) [Sin 1975]
Substrates and products in Delftia acidovorans: NADH + electron acceptor + H2O -> NAD+ + reduced electron acceptor (extremely slow reoxidation rate) [Sin 1975]; NADH + electron acceptor + H2O -> NAD+ + reduced electron acceptor (NADH diaphorase activity with several acceptors) [Xiang 1996]; xanthine + 2,6-dichlorophenolindophenol + H2O -> urate + ? [Xiang 1996]; xanthine + ferricyanide + H2O -> urate + ferrocyanide [Xiang 1996]; xanthine + nitroblue tetrazolium + H2O -> urate + ? [Xiang 1996]; xanthine + NAD+ + H2O -> urate + NADH [Ivanov 2003]; urate + NADH -> xanthine + NAD+ + H2O [Ivanov 2004]
Cofactors in Delftia acidovorans: NAD+ [Sin 1975]; NADP+ (11% of the activity compared to NAD+) [Sin 1975]; FAD [Xiang 1996]; molybdoironflavoprotein: ratio of iron to FAD to molybdenum is 4 : 1 : 1 [Xiang 1996]; NAD+ (physiological cofactor) [Xiang 1996]; FAD (1.0-1.1 molecules per alphabeta protomer) [Ivanov 2004]
Metals and ions in Delftia acidovorans: Iron-sulfur-center (2 Fe2-S2-clusters) [Xiang 1996]; molybdenum-center (contains molybdopterin mononucleotide rather than molybdopterin dinucleotide) [Xiang 1996]; Iron (3.7-3.9 atoms per alphabeta protomer) [Ivanov 2004]; Molybdenum (1.1 atoms per alphabeta protomer in wild-type, 0.89 atoms per alphabeta protomer after expression of xdhABC genes, 0.24 atoms per alphabeta protomer after expression of xdhAB genes) [Ivanov 2004]
Inhibitors (-) in Delftia acidovorans: adenine (some non-competitive inhibition) [Sin 1975]; guanine (some inhibition) [Sin 1975]; purine (some inhibition) [Sin 1975]; 4-hydroxypyrazolo(3,4-d)pyrimidine (i.e. allopurinol; rapid inactivation under anaerobic conditions at 0.1 mM) [Xiang 1996]; KCN (irreversible inactivation) [Xiang 1996]; Sodium dithionite (reduction of enzyme) [Xiang 1996]; xanthine (reduction of enzyme) [Xiang 1996]
KM in Delftia acidovorans: 0.07 mM for xanthine (NAD+) [Sin 1975]; 0.07 mM for xanthine (cosubstrate) [Sin 1975]; 0.12 mM for NAD+ (cosubstrate: xanthine) [Sin 1975]; 0.16 mM for NAD+ (cosubstrate: hypoxanthine) [Sin 1975]; 0.29 mM for hypoxanthine (cosubstrate: NAD+) [Sin 1975]; 0.066 mM for xanthine (electron acceptor: NAD+) [Xiang 1996]; 0.16 mM for NAD+ (electron donor: xanthine) [Xiang 1996]; 0.066 mM for xanthine (coexpression of genes xdhAB, conditions of high aeration, pH 7.8, 25°C) [Ivanov 2003]; 0.067 mM for xanthine (coexpression of genes xdhAB, conditions of low aeration, pH 7.8, 25°C) [Ivanov 2003]; 0.085 mM for xanthine (coexpression of genes xdhABC, conditions of high aeration, pH 7.8, 25°C) [Ivanov 2003]; 0.1 mM for NAD+ (coexpression of genes xdhABC, conditions of high aeration, pH 7.8, 25°C) [Ivanov 2003]; 0.113 mM for NAD+ (coexpression of genes xdhABC, conditions of low aeration, pH 7.8, 25°C) [Ivanov 2003]; 0.148 mM for NAD+ (coexpression of genes xdhAB, conditions of high aeration, pH 7.8, 25°C) [Ivanov 2003]; 0.156 mM for NAD+ (coexpression of genes xdhAB, conditions of low aeration, pH 7.8, 25°C) [Ivanov 2003]; 80.09 mM for xanthine (coexpression of genes xdhABC, conditions of low aeration, pH 7.8, 25°C) [Ivanov 2003]
kcat in Delftia acidovorans: 120 s-1 for xanthine (electron acceptor: NAD+) [Xiang 1996]; 0.4 s-1 for xanthine (coexpression of genes xdhAB, conditions of low aeration, pH 7.8, 25°C) [Ivanov 2003]; 27 s-1 for xanthine (coexpression of genes xdhAB, conditions of high aeration, pH 7.8, 25°C) [Ivanov 2003]; 86 s-1 for xanthine (coexpression of genes xdhABC, conditions of low aeration, pH 7.8, 25°C) [Ivanov 2003]; 118 s-1 for xanthine (coexpression of genes xdhABC, conditions of high aeration, pH 7.8, 25°C) [Ivanov 2003]
Specific activity in Delftia acidovorans: 50 µmol/min/mg [Xiang 1996]; 6.58 µmol/min/mg (pH 7.8, 25°C, expression of xdhAB genes) [Ivanov 2004]; 80 µmol/min/mg (pH 7.8, 25°C, expression of xdhABC genes) [Ivanov 2004]
Source tissue in Delftia acidovorans: cell culture [Sin 1975, Xiang 1996]
Post-translational modification in Delftia acidovorans: phosphoprotein (3.6 mol per alpha/beta-protomer) [Xiang 1996]
Subunits in Delftia acidovorans: tetramer (2 * 81000 + 2 * 63000, SDS-PAGE) [Sin 1975]; alpha1, x * 90000 + beta1, x * 60000, SDS-PAGE [Xiang 1996]
Molecular weight in Delftia acidovorans: 63000 Da (2 * 81000 + 2 * 63000, SDS-PAGE) [Sin 1975]; 81000 Da (2 * 81000 + 2 * 63000, SDS-PAGE) [Sin 1975]; 275000 Da (gel filtration) [Sin 1975]; 60000 Da (alpha1, x * 90000 + beta1, x * 60000, SDS-PAGE) [Xiang 1996]; 90000 Da (alpha1, x * 90000 + beta1, x * 60000, SDS-PAGE) [Xiang 1996]; 287000 Da (gel filtration) [Xiang 1996]
pH optimum in Delftia acidovorans: 7.9 [Sin 1975]
Stability in Delftia acidovorans: crude and purified enzyme preparations form readily insoluble inactive aggregates, not stable to freezing and thawing [Sin 1975]
Storage in Delftia acidovorans: -80°C, 6 months [Xiang 1996]
Purification in Delftia acidovorans: near homogeneity, chromatography techniques [Sin 1975]; to homogeneity, chromatography steps [Xiang 1996]
Application in Delftia acidovorans: synthesis (expression of genes xdhAB encoding the two subunits of enzyme, in Escherichia coli, produces active enzyme with moleybdenum content of 0.11-0.16 mol per alphabeta protomer and iron and FAD levels at stoichiometries similar to native enzyme. Coexpression of xdhAB genes with Pseudomonas aeruginosa xdhC gene increases level of molybdenum incorporated to a 1:1 stoichiometry and results in high levels of functional protein, up to 2284 units per mg and 8039 mg per l) [Ivanov 2003]; synthesis (for maximal level of functional expression, co-expression of xdhC gene is required which increases level of molybdenum incorporation. Iron and FAD content of expressed enzymes are independent of xdhC expression) [Ivanov 2004]
Natural substrates and products in Streptomyces cyanogenus: 2 2-hydroxypurine + 2 NAD+ + 2 H2O -> xanthine + 2,8-dihydroxypurine + 2 NADH + 2 H+ (considerable activity; product: 84% xanthine, 8% 2,8-dihydroxypurine formed) [Ohe 1979]; 2 hypoxanthine + 2 NAD+ + 2 H2O -> xanthine + 6,8-dihydroxypurine + 2 NADH + 2 H+ (preferred substrate; product: 100% xanthine, 51% 6,8-dihydroxypurine formed) [Ohe 1979]; 3 purine + 3 NAD+ + 3 H2O -> hypoxanthine + 8-hydroxypurine + 2-hydroxypurine + 3 NADH + 3 H+ (poor substrate; product: 2.3% hypoxanthine, 2.3% 8-hydroxypurine and traces of 2-hydroxypurine formed) [Ohe 1979]; 6,8-dihydroxypurine + NAD+ + H2O -> urate + NADH (product: 18% urate formed) [Ohe 1979]; guanine + NAD+ + H2O -> ? + NADH (81.3% of the activity compared to hypoxanthine) [Ohe 1979]; hypoxanthine + NADP+ + H2O -> xanthine + NADPH (2.4% of the activity compared to NAD+) [Ohe 1979]; hypoxanthine + O2 -> xanthine + H2O2 (very low activity) [Ohe 1979]; xanthine + NAD+ + H2O -> urate + NADH (61% of the activity compared to hypoxanthine; product: 91% urate formed) [Ohe 1979]; xanthine + NAD+ + H2O -> urate + NADH + H+ [Wang 2016]
Substrates and products in Streptomyces cyanogenus: acetaldehyde + NAD+ + H2O -> acetate + NADH + H+ (very low activity) [Ohe 1979]; hypoxanthine + 2,6-dichlorophenolindophenol + H2O -> xanthine + ? (12.2% of the activity compared to NAD+) [Ohe 1979]; hypoxanthine + cytochrome c + H2O -> xanthine + reduced cytochrome c (2.1% of the activity compared to NAD+) [Ohe 1979]; hypoxanthine + ferricyanide + H2O -> xanthine + ferrocyanide (17.2% of the activity compared to NAD+) [Ohe 1979]; hypoxanthine + nitroblue tetrazolium -> xanthine + ? (18% of the activity compared to NAD+) [Ohe 1979]; inosine + NAD+ + H2O -> ? + NADH (low activity) [Ohe 1979]; propionaldehyde + NAD+ + H2O -> propionic acid + NADH (low activity) [Ohe 1979]; theobromine + NAD+ + H2O -> ? + NADH (very low activity) [Ohe 1979]; theophylline + NAD+ + H2O -> ? + NADH (low activity) [Ohe 1979]; xanthosine + NAD+ + H2O -> ? + NADH (15.1% of the activity compared to hypoxanthine) [Ohe 1979]; The enzyme catalyzes the oxidation of purines, pterin and aldehydes with NAD+ or NADP+ as electron acceptor, and in some species can be transformed to xanthine oxidase (EC 1.17.3.2, XOD) capable of utilizing oxygen as the electron acceptor [Wang 2016]
Cofactors in Streptomyces cyanogenus: FAD [Ohe 1979]; iron-containing flavoprotein [Ohe 1979]; molar ratio of FAD to iron to labile sulfide per mol enzyme is 2 : 14 : 2 [Ohe 1979]; NAD+ (cannot be replaced by NADP+) [Ohe 1979]; FAD (a molybdenum-containing flavoprotein) [Wang 2016]; molybdenum cofactor (a molybdenum-containing flavoprotein) [Wang 2016]; cofactor domain amino acid sequence comparisons, overview. XDH consists of 3 redox center domains, XDH consists of 3 redox center domains, one of which contains 2 distinct iron-sulfur clusters ([2Fe-2S]), another that includes a flavin adenine dinucleotide (FAD), and a third that incorporates a sulfurated molybdenum cofactor (Moco). The [2Fe-2S] domain is more conserved than the Moco domain, and the FAD domain is the least conserved one between different species [Wang 2016]; NAD+ [Wang 2016]; [2Fe-2S]-center (XDH consists of 3 redox center domains, one of which contains 2 distinct iron-sulfur clusters ([2Fe-2S])) [Wang 2016]
Metals and ions in Streptomyces cyanogenus: Fe [Ohe 1979]; Fe2+ (in the [2Fe-2S] center) [Wang 2016]; Molybdenum (a molybdenum-containing flavoprotein) [Wang 2016]
Activators (+) in Streptomyces cyanogenus: KCl (strong activation at 50 mM) [Ohe 1979]; NaCl (nearly 2fold activation at 100 mM) [Ohe 1979]; NH4Cl (2.5fold activation at 100 mM) [Ohe 1979]
Inhibitors (-) in Streptomyces cyanogenus: 4-chloromercuribenzoate (89.2% inhibition of hypoxanthine oxidation at 1 mM) [Ohe 1979]; 5,5-dithiobis-(2-nitrobenzoate) (45.4% inhibition of hypoxanthine oxidation at 1 mM) [Ohe 1979]; adenine (62.8% inhibition of hypoxanthine oxidation at 0.5 mM) [Ohe 1979]; EDTA (19.8% inhibition of hypoxanthine oxidation at 10 mM) [Ohe 1979]; iodoacetic acid (21% inhibition at 1 mM) [Ohe 1979]; KCN (complete inhibition of hypoxanthine oxidation at 1 mM) [Ohe 1979]; o-phenanthroline (19.5% inhibition of hypoxanthine oxidation at 10 mM) [Ohe 1979]; Quinacrine (29.7% inhibition of hypoxanthine oxidation at 1 mM) [Ohe 1979]; Tiron (36.8% inhibition of hypoxanthine oxidation at 10 mM) [Ohe 1979]; Urate (36.6% inhibition of hypoxanthine oxidation at 0.5 mM) [Ohe 1979]
KM in Streptomyces cyanogenus: 0.015 mM for guanine [Ohe 1979]; 0.055 mM for hypoxanthine [Ohe 1979]; 0.11 mM for NAD+ [Ohe 1979]; 0.15 mM for xanthine [Ohe 1979]
Specific activity in Streptomyces cyanogenus: 10.6 µmol/min/mg [Ohe 1979]
Function in Streptomyces cyanogenus: evolution (XDHs are widely distributed in all eukarya, bacteria and archaea domains, phylogenetic analysis) [Wang 2016]; physiological function (XDHs play significant roles in various cellular processes, including purine catabolism and production of reactive oxygen species (ROS) and nitric oxide (NO) in both physiological and pathological contexts. Physiological roles and applications of bacterial XDHs, overview) [Wang 2016]
Source tissue in Streptomyces cyanogenus: cell culture [Ohe 1979]
Subunits in Streptomyces cyanogenus: dimer (2 * 67000, SDS-PAGE) [Ohe 1979]; bacterial XDHs, including Rhodobacter capsulatus, Pseudomonas putida and Streptomyces cyanogenus, are found in the alpha2, alpha4, (alphabeta)2, (alphabeta)4, and alphabetagamma forms [Wang 2016]
Molecular weight in Streptomyces cyanogenus: 67000 Da (2 * 67000, SDS-PAGE) [Ohe 1979]; 125000 Da (gel filtration, sedimentation equilibrium analysis) [Ohe 1979]
pH optimum in Streptomyces cyanogenus: 8.7 [Ohe 1979]
Temperature optimum in Streptomyces cyanogenus: 40 °C [Ohe 1979]
pH stability in Streptomyces cyanogenus: 7-12 (stable for 24 h if stored at 4°C) [Ohe 1979]
Thermal stability in Streptomyces cyanogenus: 4 °C (up to 150% activity when kept 24-120 h in a pH range of 9-11) [Ohe 1979]; 55 °C (stable below) [Ohe 1979]; 65 °C (complete loss of activity in 10 min) [Ohe 1979]
Stability in Streptomyces cyanogenus: enzyme from crude extract can be stabilized by addition of nicotinamide, cysteine and EDTA, purified enzyme more stable [Ohe 1979]
Cloning in Streptomyces cyanogenus: gene xdh, sequence comparisons and phylogenetic analysis [Wang 2016]
Purification in Streptomyces cyanogenus: to homogeneity, chromatography techniques [Ohe 1979]; purification of native XDH [Wang 2016]
Application in Streptomyces cyanogenus: environmental protection (XDHs can find applications in environmental degradation of pollutants like aldehydes and industrial application in nucleoside drugs like ribavirin) [Wang 2016]
Natural substrates and products in Escherichia coli: xanthine + NAD+ + H2O -> urate + NADH + H+ [Wang 2016]
Substrates and products in Escherichia coli: benzaldehyde + ferricyanide + H2O -> benzoate + 2 ferrocyanide + 2 H+ [Correia 2016]; cinnamaldehyde + H2O + acceptor -> cinnamic acid + reduced acceptor [Correia 2016]; The enzyme catalyzes the oxidation of purines, pterin and aldehydes with NAD+ or NADP+ as electron acceptor, and in some species can be transformed to xanthine oxidase (EC 1.17.3.2, XOD) capable of utilizing oxygen as the electron acceptor [Wang 2016]
Cofactors in Escherichia coli: FAD (subunit PaoB exhibits a typical FAD binding motif) [Correia 2016]; molybdopterin cytosine dinucleotide (localized in subunit PaoC) [Correia 2016]; [2Fe-2S]-center (iron-sulfur subunit PaoA can be divided into two subdomains, each carrying one [2Fe-2S] cluster) [Correia 2016]; [4Fe-4S]-center (cluster is anchored to an additional 40 residues subdomain of subunit PaoB) [Correia 2016]; FAD (a molybdenum-containing flavoprotein) [Wang 2016]; molybdenum cofactor (a molybdenum-containing flavoprotein, biosynthesis of sulfurated molybdenum cofactor, overview) [Wang 2016]; cofactor domain amino acid sequence comparisons, overview. XDH consists of 3 redox center domains, XDH consists of 3 redox center domains, one of which contains 2 distinct iron-sulfur clusters ([2Fe-2S]), another that includes a flavin adenine dinucleotide (FAD), and a third that incorporates a sulfurated molybdenum cofactor (Moco). The [2Fe-2S] domain is more conserved than the Moco domain, and the FAD domain is the least conserved one between different species [Wang 2016]; NAD+ [Wang 2016]; [2Fe-2S]-center (XDH consists of 3 redox center domains, one of which contains 2 distinct iron-sulfur clusters ([2Fe-2S])) [Wang 2016]
Metals and ions in Escherichia coli: Molybdenum (molybdopterin-cytosine-dinucleotide localized in subunit PaoC) [Correia 2016]; Fe2+ (in the [2Fe-2S] center) [Wang 2016]; Molybdenum (a molybdenum-containing flavoprotein) [Wang 2016]
KM in Escherichia coli: 0.06 mM for benzaldehyde (mutant R440H, pH 5.5, 22°C) [Correia 2016]; 0.129 mM for benzaldehyde (wild-type, pH 5.5, 22°C) [Correia 2016]; 0.159 mM for benzaldehyde (wild-type, pH 5.0, 22°C) [Correia 2016]; 0.204 mM for benzaldehyde (mutant R440K, pH 5.5, 22°C) [Correia 2016]; 0.288 mM for benzaldehyde (mutant R440H, pH 5.0, 22°C) [Correia 2016]; 0.307 mM for benzaldehyde (wild-type, pH 4.5, 22°C) [Correia 2016]; 0.361 mM for benzaldehyde (mutant R440K, pH 5.0, 22°C) [Correia 2016]; 0.396 mM for benzaldehyde (mutant R440H, pH 4.5, 22°C) [Correia 2016]; 0.514 mM for benzaldehyde (mutant R440H, pH 4.0, 22°C) [Correia 2016]; 0.52 mM for benzaldehyde (mutant R440K, pH 4.5, 22°C) [Correia 2016]; 0.659 mM for benzaldehyde (wild-type, pH 4.0, 22°C) [Correia 2016]; 1.517 mM for benzaldehyde (mutant R440K, pH 4.0, 22°C) [Correia 2016]
kcat in Escherichia coli: 41 s-1 for benzaldehyde (mutant R440K, pH 5.5, 22°C) [Correia 2016]; 48.7 s-1 for benzaldehyde (mutant R440H, pH 5.5, 22°C) [Correia 2016]; 80.5 s-1 for benzaldehyde (mutant R440K, pH 5.0, 22°C) [Correia 2016]; 150 s-1 for benzaldehyde (mutant R440H, pH 5.0, 22°C) [Correia 2016]; 150 s-1 for benzaldehyde (wild-type, pH 5.5, 22°C) [Correia 2016]; 217 s-1 for benzaldehyde (wild-type, pH 5.0, 22°C) [Correia 2016]; 293 s-1 for benzaldehyde (mutant R440H, pH 4.5, 22°C) [Correia 2016]; 307 s-1 for benzaldehyde (mutant R440K, pH 4.0, 22°C) [Correia 2016]; 325 s-1 for benzaldehyde (mutant R440K, pH 4.5, 22°C) [Correia 2016]; 404 s-1 for benzaldehyde (mutant R440H, pH 4.0, 22°C) [Correia 2016]; 486 s-1 for benzaldehyde (wild-type, pH 4.5, 22°C) [Correia 2016]; 1097 s-1 for benzaldehyde (wild-type, pH 4.0, 22°C) [Correia 2016]
kcat/KM in Escherichia coli: 200 mM-1 s-1 for benzaldehyde (mutant R440K, pH 4.0, 22°C) [Correia 2016]; 200 mM-1 s-1 for benzaldehyde (mutant R440K, pH 5.5, 22°C) [Correia 2016]; 220 mM-1 s-1 for benzaldehyde (mutant R440K, pH 5.0, 22°C) [Correia 2016]; 520 mM-1 s-1 for benzaldehyde (mutant R440H, pH 5.0, 22°C) [Correia 2016]; 620 mM-1 s-1 for benzaldehyde (mutant R440K, pH 4.5, 22°C) [Correia 2016]; 740 mM-1 s-1 for benzaldehyde (mutant R440H, pH 4.5, 22°C) [Correia 2016]; 790 mM-1 s-1 for benzaldehyde (mutant R440H, pH 4.0, 22°C) [Correia 2016]; 810 mM-1 s-1 for benzaldehyde (mutant R440H, pH 5.5, 22°C) [Correia 2016]; 1170 mM-1 s-1 for benzaldehyde (wild-type, pH 5.5, 22°C) [Correia 2016]; 1370 mM-1 s-1 for benzaldehyde (wild-type, pH 5.0, 22°C) [Correia 2016]; 1580 mM-1 s-1 for benzaldehyde (wild-type, pH 4.5, 22°C) [Correia 2016]; 1660 mM-1 s-1 for benzaldehyde (wild-type, pH 4.0, 22°C) [Correia 2016]
Specific activity in Escherichia coli: 7 µmol/min/mg (purified recombinant enzyme, pH and temperature not specified in the publication) [Wang 2016]
Function in Escherichia coli: evolution (XDHs are widely distributed in all eukarya, bacteria and archaea domains, phylogenetic analysis) [Wang 2016]; physiological function (XDHs play significant roles in various cellular processes, including purine catabolism and production of reactive oxygen species (ROS) and nitric oxide (NO) in both physiological and pathological contexts. Physiological roles and applications of bacterial XDHs, overview) [Wang 2016]
Variants in Escherichia coli: R40K (mutation in subunit PaoC, strong decrease in activity) [Correia 2016]; R440H (mutation in subunit PaoC, strong decrease in activity, crystallization data) [Correia 2016]
Subunits in Escherichia coli: heterotrimer (crystallization data) [Correia 2016]
Molecular weight in Escherichia coli: 160000 Da [Wang 2016]
pH optimum in Escherichia coli: 7.5-8 [Wang 2016]
Temperature optimum in Escherichia coli: 65 °C [Wang 2016]
Crystal structure in Escherichia coli: to 1.7 A resolution. The active site of PaoABC is highly exposed to the surface with no aromatic residues and an arginine (subunit PaoC-R440) making a direct interaction with subunit PaoC-E692, which acts as a base catalyst [Correia 2016]
Cloning in Escherichia coli: gene xdh, sequence comparisons and phylogenetic analysis, recombinant expression in Escherichia coli [Wang 2016]
Natural substrates and products in Triticum aestivum: 2-amino-4-hydroxy-pterin + NAD+ + H2O -> isoxanthopterin + NADH (i.e. pterin) [Montalbini 1998]; 2-amino-4-hydroxy-pterin + NAD+ + H2O -> isoxanthopterin + NADH (11% of the activity compared to xanthine) [Montalbini 1998]; purine + NAD+ + H2O -> ? + NADH (poor substrate) [Montalbini 1998]; xanthine + NAD+ + H2O -> urate + NADH (strict dehydrogenase activity, no utilization of O2) [Montalbini 1998]
Substrates and products in Triticum aestivum: 2-amino-4-hydroxypterin + NAD+ + H2O -> isoxanthopterin + NADH (i.e. pterin) [Montalbini 1998]; 2-amino-4-hydroxypterin + NAD+ + H2O -> isoxanthopterin + NADH (11% of the activity compared to xanthine) [Montalbini 1998]; 2-amino-4-hydroxypterin + nitroblue tetrazolium + H2O -> isoxanthopterin + reduced nitroblue tetrazolium (very low activity) [Montalbini 1998]; 2-amino-4-hydroxypterin + nitroblue tetrazolium + H2O -> isoxanthopterin + reduced nitroblue tetrazolium (i.e. pterin) [Montalbini 1998]; 4-hydroxypyrazolo(3,4-d)pyrimidine + nitroblue tetrazolium + H2O -> 4,6-dihydroxypyrazolo(3,4-d)pyrimidine + reduced nitroblue tetrazolium (very low activity) [Montalbini 1998]; 4-hydroxypyrazolo(3,4-d)pyrimidine + nitroblue tetrazolium + H2O -> 4,6-dihydroxypyrazolo(3,4-d)pyrimidine + reduced nitroblue tetrazolium (i.e. allopurinol) [Montalbini 1998]; acetaldehyde + NAD+ + H2O -> acetate + NADH + H+ (very low activity) [Montalbini 1998]; acetaldehyde + nitroblue tetrazolium + H2O -> acetic acid + reduced nitroblue tetrazolium (very low activity) [Montalbini 1998]; benzaldehyde + nitroblue tetrazolium + H2O -> benzoate + reduced nitroblue tetrazolium (very low activity) [Montalbini 1998]; hypoxanthine + nitroblue tetrazolium -> xanthine + ? [Montalbini 1998]; NADH + electron acceptor + H2O -> NAD+ + reduced electron acceptor (electron acceptor: nitroblue tetrazolium) [Montalbini 1998]; NADPH + nitroblue tetrazolium + H2O -> NADP+ + reduced nitroblue tetrazolium (diaphorase activity) [Montalbini 1998]; purine + nitroblue tetrazolium -> ? (low activity) [Montalbini 1998]; xanthine + 2,6-dichlorophenolindophenol + H2O -> urate + ? [Montalbini 1998]; xanthine + methyl viologen + H2O -> urate + reduced methyl viologen [Montalbini 1998]; xanthine + methylene blue + H2O -> urate + reduced methylene blue (3fold higher activity compared to NAD+ as electron acceptor) [Montalbini 1998]; xanthine + nitroblue tetrazolium + H2O -> urate + ? [Montalbini 1998]; xanthine + phenazine methosulfate + H2O -> urate + ? (5fold higher activity compared to NAD+ as electron acceptor) [Montalbini 1998]
Cofactors in Triticum aestivum: flavin [Montalbini 1998]; NAD+ (cannot be replaced by NADP+) [Montalbini 1998]
Activators (+) in Triticum aestivum: Urate (30% activation of hypoxanthine-NAD+ activity) [Montalbini 1998]
Inhibitors (-) in Triticum aestivum: 4-hydroxymercuribenzoate (76% inhibition of xanthine-NAD+-activity at 0.002 mM) [Montalbini 1998]; diethyldithiocarbamate (72% inhibition of xanthine-NAD+-activity at 10 mM) [Montalbini 1998]; NaCN (69% inhibition of xanthine-NAD+-activity at 3.3 mM) [Montalbini 1998]; o-phenanthroline (12% inhibition of xanthine-NAD+-activity at 7.5 mM) [Montalbini 1998]; Salicylhydroxamic acid (71% inhibition of xanthine-NAD+-activity at 5 mM) [Montalbini 1998]; Urate (15% inhibition of xanthine-NAD+-activity) [Montalbini 1998]
KM in Triticum aestivum: 0.0041 mM for hypoxanthine (electron acceptor: NAD+) [Montalbini 1998]; 0.0056 mM for phenazine methosulfate (electron donor: xanthine) [Montalbini 1998]; 0.0057 mM for NADH (electron acceptor: nitroblue tetrazolium) [Montalbini 1998]; 0.0075 mM for hypoxanthine (electron acceptor: nitroblue tetrazolium) [Montalbini 1998]; 0.0082 mM for xanthine (electron acceptor: NAD+) [Montalbini 1998]; 0.0086 mM for xanthine (electron acceptor: nitroblue tetrazolium) [Montalbini 1998]; 0.0113 mM for nitroblue tetrazolium (electron donor: xanthine) [Montalbini 1998]; 0.171 mM for NAD+ (electron donor: xanthine) [Montalbini 1998]
Specific activity in Triticum aestivum: 0.23 µmol/min/mg (xanthine-NAD+ assay) [Montalbini 1998]
Source tissue in Triticum aestivum: leaf [Montalbini 1998]
Molecular weight in Triticum aestivum: 350000 Da (native PAGE) [Montalbini 1998]
pH optimum in Triticum aestivum: 8-8.6 (xanthine-NAD+, NADH-nitroblue tetrazolium or xanthine-nitroblue tetrazolium assay) [Montalbini 1998]; 9.8 (second optimum for NADH-nitroblue tetrazolium assay) [Montalbini 1998]
Storage in Triticum aestivum: 4°C, 25 mM Tris-boric acid, pH 8.5, 2.5 mM EDTA, 2 mM 2-mercaptoethanol, 0.2 mM sodium molybdate, one year [Montalbini 1998]
Purification in Triticum aestivum: to homogeneity, chromatography techniques [Montalbini 1998]

Enzyme: EC 1.17.1.4: xanthine dehydrogenase.
Protein in Veillonella atypica: formerly Micrococcus lactilyticus or Veillonella alcalescens [Gremer 1996]; studied in [Smith 1967]
Protein in Delftia acidovorans: studied in [Sin 1975, Xiang 1996]; xdhB (Q8RLC0), xdhA (Q8RLC1) (xdhB (Q8RLC0): large subunit; expression of genes xdhAB encoding the two subunits of enzyme, in Escherichia coli, produces active enzyme. Coexpression of xdhAB genes with Pseudomonas aeruginosa xdhC gene results in high levels of functional protein; xdhA (Q8RLC1): small subunit; expression of genes xdhAB encoding the two subunits of enzyme, in Escherichia coli, produces active enzyme. Coexpression of xdhAB genes with Pseudomonas aeruginosa xdhC gene results in high levels of functional protein) [Ivanov 2003]; expression in Pseudomonas aeruginosa, for maximal level of functional expression, co-expression of xdhC gene is required which increases level of molybdenum incorporation. Iron and FAD content of expressed enzymes are independent of xdhC expression [Ivanov 2004]
Protein in Streptomyces cyanogenus: studied in [Ohe 1979, Wang 2016]
Names used in Streptomyces cyanogenus: XDH [Wang 2016]
Protein in Escherichia coli: paoA (P77165), paoB (P77324), paoC (P77489) (P77165 i.e. alpha-subunit, P77324 i.e. beta-subnit, P77489 i.e. gamma-subunit) [Correia 2016]; xdhA (Q46799), xdhB (Q46800) (subunits encoding genes xdhA and xdhB) [Wang 2016]
Names used in Escherichia coli: PaoABC [Correia 2016]; YagR [Correia 2016]; YagS [Correia 2016]; YagT [Correia 2016]; XDH [Wang 2016]
Protein in Triticum aestivum: wheat [Montalbini 1998]

References:
[Montalbini 1998] Montalbini, P. Purification and some properties of xanthine dehydrogenase from wheat leaves (1998), Plant Sci., 134, 89-102.
[Gremer 1996] Gremer, L.; Meyer, O. Characterization of xanthine dehydrogenase from the anaerobic bacterium Veillonella atypica and identification of molybdopterin-cytosine-dinucleotide-containing molybdenum cofactor (1996), Eur. J. Biochem., 238, 862-866.
[Sin 1975] Sin, I.L. Purification and properties of xanthine dehydrogenase from Pseudomonas acidovorans (1975), Biochim. Biophys. Acta, 410, 12-20.
[Xiang 1996] Xiang, Q.; Edmondson, D.E. Purification and characterization of a prokaryotic xanthine dehydrogenase from Comamonas acidovorans (1996), Biochemistry, 35, 5441-5450.
[Smith 1967] Smith, S.T.; Rajagopalan, K.V.; Handler, P. Purification and properties of xanthine dehydrogenase from Micrococcus lactilyticus (1967), J. Biol. Chem., 242, 4108-4117.
[Ohe 1979] Ohe, T.; Watanabe, Y. Purification and properties of xanthine dehydrogenase from Streptomyces cyanogenus (1979), J. Biochem., 86, 45-53.
[Ivanov 2003] Ivanov, N.V.; Hubalek, F.; Trani, M.; Edmondson, D.E. Factors involved in the assembly of a functional molybdopyranopterin center in recombinant Comamonas acidovorans xanthine dehydrogenase (2003), Eur. J. Biochem., 270, 4744-4754.
[Ivanov 2004] Ivanov, N.V.; Trani, M.; Edmondson, D.E. High-level expression and characterization of a highly functional Comamonas acidovorans xanthine dehydrogenase in Pseudomonas aeruginosa (2004), Protein Expr. Purif., 37, 72-82.
[Correia 2016] Correia, M.A.; Otrelo-Cardoso, A.R.; Schwuchow, V.; Sigfridsson Clauss, K.G.; Haumann, M.; Romao, M.J.; Leimkuehler, S.; Santos-Silva, T. The Escherichia coli periplasmic aldehyde oxidoreductase is an exceptional member of the xanthine oxidase family of molybdoenzymes (2016), ACS Chem. Biol., 11, 2923-2935.
[Wang 2016] Wang, C.H.; Zhang, C.; Xing, X.H. Xanthine dehydrogenase an old enzyme with new knowledge and prospects (2016), Bioengineered, 7, 395-405 .